MNXR201994: (Kdo)3-lipid IVA (2-4) 3-deoxy-D-manno-octulosonic acid transferase

Reaction: CMP (MNXM1103302) + an alpha-Kdo-(2->4)-alpha-Kdo-(2->4)-alpha-Kdo-(2->6)-lipid IVA (MNXM1561199) + H(+) (MNXM1) = an alpha-Kdo-(2->4)-alpha-Kdo-(2->6)-lipid IVA (MNXM1133694) + CMP-3-deoxy-beta-D-manno-octulosonate (MNXM1364525)
Mass and charge balanced.
Compounds:
- CMP (MNXM1103302; chebi:60377), C9H12N3O8P, charge -2, SMILES NC1=NC(=O)N([C@@H]2O[C@H](COP(=O)([O-])[O-])[C@@H](O)[C@H]2O)C=C1
- an alpha-Kdo-(2->4)-alpha-Kdo-(2->4)-alpha-Kdo-(2->6)-lipid IVA (MNXM1561199; chebi:193025), C48H67N2O44P2*4, charge -7, SMILES [*][C@@H](O)CC(=O)N[C@H]1[C@H](OC[C@H]2O[C@H](OP(=O)([O-])[O-])[C@H](NC(=O)C[C@@H]([*])O)[C@@H](OC(=O)C[C@@H]([*])O)[C@@H]2O)O[C@H](CO[C@]2(C(=O)[O-])C[C@@H](O[C@]3(C(=O)[O-])C[C@@H](O[C@]4(C(=O)[O-])C[C@@H](O)[C@@H](O)[C@@H]([C@H](O)CO)O4)[C@@H](O)[C@@H]([C@H](O)CO)O3)[C@@H](O)[C@@H]([C@H](O)CO)O2)[C@@H](OP(=O)([O-])[O-])[C@@H]1OC(=O)C[C@@H]([*])O
- H(+) (MNXM1; mnx:PROTON), H, charge 1, SMILES [H+]
- an alpha-Kdo-(2->4)-alpha-Kdo-(2->6)-lipid IVA (MNXM1133694; chebi:176429), C40H56N2O37P2*4, charge -6, SMILES [*][C@@H](O)CC(=O)N[C@H]1[C@H](OC[C@H]2O[C@H](OP(=O)([O-])[O-])[C@H](NC(=O)C[C@@H]([*])O)[C@@H](OC(=O)C[C@@H]([*])O)[C@@H]2O)O[C@H](CO[C@]2(C(=O)[O-])C[C@@H](O[C@]3(C(=O)[O-])C[C@@H](O)[C@@H](O)[C@@H]([C@H](O)CO)O3)[C@@H](O)[C@@H]([C@H](O)CO)O2)[C@@H](OP(=O)([O-])[O-])[C@@H]1OC(=O)C[C@@H]([*])O
- CMP-3-deoxy-beta-D-manno-octulosonate (MNXM1364525; chebi:85987), C17H24N3O15P, charge -2, SMILES NC1=NC(=O)N([C@@H]2O[C@H](COP(=O)([O-])O[C@@]3(C(=O)[O-])C[C@@H](O)[C@@H](O)[C@@H]([C@H](O)CO)O3)[C@@H](O)[C@H]2O)C=C1
EC numbers: 2.4.99.15 ((Kdo)3-lipid IVA (2-4) 3-deoxy-D-manno-octulosonic acid transferase)

The same reaction in each source database:
- Rhea 73831: an alpha-Kdo-(2->4)-alpha-Kdo-(2->6)-lipid IVA + CMP-3-deoxy-beta-D-manno-octulosonate = an alpha-Kdo-(2->4)-alpha-Kdo-(2->4)-alpha-Kdo-(2->6)-lipid IVA + CMP + H(+)
